OR2A12 (olfactory receptor, family 2, subfamily A, member 12)
Signalling relations curated in SPIKE. Organism: Homo sapiens.

- Member of: Olfactory receptors-F2 (family)